Regulog: ArgR - Alteromonadales
Species: Alteromonadales
Database: RegPrecise 3
Biological process: Arginine biosynthesis; Arginine degradation
Effector: Arginine
Regulator family: ArgR
Regulator type: Transcription factor
Regulation mode: repressor (activator)
Genomes: Pseudoalteromonas tunicata D2 (12 genes); Alteromonadales bacterium TW-7 (12 genes); Colwellia psychrerythraea 34H (14 genes); Idiomarina loihiensis L2TR (12 genes); Idiomarina baltica OS145 (9 genes); Pseudoalteromonas haloplanktis TAC125 (10 genes); Glaciecola sp. HTCC2999 (11 genes); Alteromonas macleodii 'Deep ecotype' (12 genes); Pseudoalteromonas atlantica T6c (11 genes)
Most common sites: ATTGCATAACAATATAAA, GATGAATATCAATTCACT, AGTGAATTGATATTCATC, TTTATATTGTTATGCAAT, TGTGAATAAATATTCACA, CATGAATATGTATTCAAA

Regulated gene orthologs, most conserved first:
- argC (N-acetyl-gamma-glutamyl-phosphate reductase (EC 1.2.1.38)): 9 of 9 genomes (PTD2_13824, ATW7_10718, CPS_0460, IL0612, OS145_04073, PSHAa2291, GHTCC_010100002119, MADE_00532, Patl_0982)
- argB (Acetylglutamate kinase (EC 2.7.2.8)): 9 of 9 genomes (PTD2_13819, ATW7_10713, CPS_0461, IL0613, OS145_04068, PSHAa2290, GHTCC_010100002114, MADE_00531, Patl_0981)
- argF (Ornithine carbamoyltransferase (EC 2.1.3.3)): 9 of 9 genomes (PTD2_13814, ATW7_10708, CPS_0462, IL0614, OS145_04063, PSHAa2289, GHTCC_010100002109, MADE_00530, Patl_0980)
- argG (Argininosuccinate synthase (EC 6.3.4.5)): 9 of 9 genomes (PTD2_13809, ATW7_10703, CPS_0463, IL0615, OS145_04058, PSHAa2288, GHTCC_010100002104, MADE_00529, Patl_0979)
- argH (Argininosuccinate lyase (EC 4.3.2.1) / N-acetylglutamate synthase (EC 2.3.1.1)): 9 of 9 genomes (PTD2_13804, ATW7_10698, CPS_0464, IL0616, OS145_04053, PSHAa2287, GHTCC_010100002099, MADE_00528, Patl_0978)
- gltB (Glutamate synthase [NADPH] large chain (EC 1.4.1.13)): 8 of 9 genomes (PTD2_10749, ATW7_06903, CPS_4501, IL1075, OS145_11374, GHTCC_010100000995, MADE_01631, Patl_3748)
- gltD (Glutamate synthase [NADPH] small chain (EC 1.4.1.13)): 8 of 9 genomes (PTD2_10744, ATW7_06908, CPS_4502, IL1074, OS145_11379, GHTCC_010100001000, MADE_01630, Patl_3749)
- astC (Succinylornithine transaminase (EC 2.6.1.81)): 8 of 9 genomes (PTD2_16426, ATW7_14971, CPS_0636, IL2318, PSHAa0194, GHTCC_010100002009, MADE_00499, Patl_0651)
- astA (Arginine N-succinyltransferase (EC 2.3.1.109)): 8 of 9 genomes (PTD2_16421, ATW7_14966, CPS_0635, IL2317, PSHAa0195, GHTCC_010100002004, MADE_00498, Patl_0650)
- astD (Succinylglutamic semialdehyde dehydrogenase (EC 1.2.1.71)): 8 of 9 genomes (PTD2_16416, ATW7_14961, CPS_0634, IL2316, PSHAa0196, GHTCC_010100001999, MADE_00496, Patl_0649)
- argR (Arginine metabolism transcriptional regulator ArgR): 7 of 9 genomes (PTD2_08504, ATW7_12338, CPS_0697, IL0471, OS145_05015, PSHAa2659, MADE_00735)
- argE (Acetylornithine deacetylase (EC 3.5.1.16)): 6 of 9 genomes (PTD2_13829, ATW7_10723, CPS_0459, IL0611, OS145_04078, PSHAa2292)
- argA (N-acetylglutamate synthase (EC 2.3.1.1)): 4 of 9 genomes (CPS_0465, GHTCC_010100002094, MADE_00527, Patl_0977)
- astE (Succinylglutamate desuccinylase (EC 3.5.1.96)): 1 of 9 genomes (CPS_0633)
